RHEA:32263: 4-aminobutyrate--pyruvate transaminase

Enzyme classification: EC 2.6.1.96, 4-aminobutyrate--pyruvate transaminase
Equation: 4-aminobutanoate + pyruvate = succinate semialdehyde + L-alanine
Left side:
- 4-aminobutanoate [γ-aminobutyric acid zwitterion]: CHEBI:59888; formula C4H9NO2, charge 0; SMILES [NH3+]CCCC(=O)[O-]
- pyruvate: CHEBI:15361; formula C3H3O3, charge -1; SMILES CC(=O)C(=O)[O-]
Right side:
- succinate semialdehyde [4-oxobutanoate]: CHEBI:57706; formula C4H5O3, charge -1; SMILES O=CCCC(=O)[O-]
- L-alanine [L-alanine zwitterion]: CHEBI:57972; formula C3H7NO2, charge 0; SMILES C[C@H]([NH3+])C(=O)[O-]
Reaction SMILES (left to right): [NH3+]CCCC(=O)[O-].CC(=O)C(=O)[O-]>>O=CCCC(=O)[O-].C[C@H]([NH3+])C(=O)[O-]
Status: approved, chemically balanced.
Gene Ontology function: GO:0034387 4-aminobutyrate:pyruvate transaminase activity
Cross-references: KEGG R10178; MetaCyc RXN-6902

Enzymes curated in Swiss-Prot (11 proteins, 4 organisms):
- Arabidopsis thaliana (Mouse-ear cress): POP2, Gamma-aminobutyrate transaminase POP2, mitochondrial (Q94CE5; experimental; PMID:19264755)
- Solanum lycopersicum (Tomato) (Lycopersicon esculentum): GABA-TP3, Gamma aminobutyrate transaminase 3, chloroplastic (Q84P52; experimental; PMID:19470656); GABA-TP2, Gamma aminobutyrate transaminase 2 (Q84P53; experimental; PMID:19470656); GABA-TP1, Gamma aminobutyrate transaminase 1, mitochondrial (Q84P54; experimental; PMID:19470656)
- Oryza sativa subsp. indica (Rice): OsI_28220, Probable gamma-aminobutyrate transaminase 3, mitochondrial (B8BBZ7); OsI_17385, Gamma-aminobutyrate transaminase 1, mitochondrial (Q01K11); OsI_17384, Probable gamma-aminobutyrate transaminase 2, mitochondrial (Q01K12)
- Oryza sativa subsp. japonica (Rice): Os08g0205900, Probable gamma-aminobutyrate transaminase 3, mitochondrial (Q6ZCF0); GABA-T, Probable gamma-aminobutyrate transaminase 4 (Q6ZH29); OSL2, Gamma-aminobutyrate transaminase 1, mitochondrial (Q7XN11); Os04g0614500, Probable gamma-aminobutyrate transaminase 2, mitochondrial (Q7XN12)

Literature: PMID:19470656, PMID:12859897, PMID:19264755
